Ebi3: innate immunity interactions
Curated in InnateDB. Organism: Mus musculus.

Ebi3 interacts with Il12a (physical association). anti bait coimmunoprecipitation, T cell, PMID 20953201; anti bait coimmunoprecipitation, PMID 18033300